Reaction: NADH + (3S,6R)-6-hydroxy-3-isopropenylheptanoate = (6E)-8-oxogeranial + NAD(+) + H2O
Not balanced or not checked.

The same reaction in each source database:
- ModelSEED: H2O + NAD + 2 H+ + 8-Oxogeranial = NADH + (3S,6R)-6-hydroxy-3-isopropenyl-heptanoate

Names: aldehyde dehydrogenase [NAD(P)+]; ALDEHYDE-DEHYDROGENASE-NADORNOP+-RXN.c.metaexp.CPD-10065_CPD-9978_NAD_NADH; ALDH; aldehyde:NAD(P)+ oxidoreductase; aldehyde dehydrogenase [NAD(P)(+)]
EC numbers: 1.2.1.5 (aldehyde dehydrogenase [NAD(P)(+)])
Source identifiers: ModelSEED rxn36405
MetaNetX MNXR181722
